7,8-dihydroneopterin triphosphate biosynthesis in Shewanella sp. (strain ANA-3)

Class: Cofactor biosynthesis

Sub-pathway: 7,8-dihydroneopterin triphosphate from GTP
Step 1 of 1: GTP cyclohydrolase 1, gene folE (Shewana3_3775), UniProt A0L1S4, EC 3.5.4.16
  GTP + H2O = 7,8-dihydroneopterin 3'-triphosphate + formate + H(+) [RHEA:17473]
  Evidence for the pathway: by sequence model
